Organism: Nitrobacter winogradskyi (strain ATCC 25391 / DSM 10237 / CIP 104748 / NCIMB 11846 / Nb-255)

Sub-pathway: (S)-malate from isocitrate
Step 2 of 2: Malate synthase G, gene glcB (Nwi_2765), UniProt Q3SNX3, EC 2.3.3.9
  glyoxylate + acetyl-CoA + H2O = (S)-malate + CoA + H(+) [RHEA:18181]
  Cofactors: Mg(2+)
  Location: Cytoplasm
  Evidence for the pathway: by sequence model

Pathway: glyoxylate cycle (carbohydrate metabolism) in Nitrobacter winogradskyi (strain ATCC 25391 / DSM 10237 / CIP 104748 / NCIMB 11846 / Nb-255).
